ICP10PK-mediated neuroprotection from MPP+-induced PCD
ICP10PK inhibits calpain-dependent release of apoptosis inducing factor (AIF) and programmed cell death in response to the toxin MPP+. Samantha Q. Wales, et al. Gene Ther. ;15(20):1397-1409. PMC2714660, Figure 9

Schematic representation of ICP10PK-mediated neuroprotection from MPP+-induced PCD. ICP10PK activates the PI3-K/Akt pathway through Ras activation, as previously described., The activated pathway results in up-regulation/stabilization of Bcl-2. This counteracts MPP+-induced calpain I activation and subsequent mobilization of Bax to the mitochondria, AIF release and nuclear translocation, and caspase-3 activation. ICP10PK also causes up-regulation/stabilization of Hsp70, by an as yet unknown mechanism. Arrows represent activation, dotted arrows represent potentially involved factors, while reversed “T” symbols represent inhibition.
